Caption: The HOG-MAPK pathway. The HOG-MAPK pathway is responsible for conidia stress tolerance. SskA is the final receptor of the TcsB-YpdA-SskA two-component signaling system and is the key activator of SskB (MAPKKK). Pbs2 (MAPKK) is activated by SskB. MpkC (MAPK) and SakA (MAPK) are the main effectors of the HOG pathway, activated by Pbs2. SakA and MpkC are involved in activating the CWI pathway. Transcription factor AtfA and the hypothetical osmotic stress regulator OsrA are activated by SakA. DprA and DprB are involved in the protection against oxidative, osmotic, and pH stress. DprC is involved in the protection against freeze stress.
Paper: Molecular Mechanisms of Conidial Germination in Aspergillus spp. Tim J. H. Baltussen, et al. Microbiol Mol Biol Rev. 2020 Mar;84(1):e00049-19. PMC6903801, F4
Pathway figure: HOG-MAPK pathway
